hsa-miR-665
Mus musculus, miRTarBase

Content: experimentally tested microRNA to target interactions; genes are those of the organism named

Weak evidence from HITS-CLIP聽, PMID 24038734 (3):
Igfbp4, Cd99, Gnl3l
